Triterpenes
Rattus norvegicus, Comparative Toxicogenomics Database, MeSH D014315

Triterpenes results in increased expression of mRNA:
- Cdkn1b, Ddit3, Ephx1, Gadd45a, Gpx2, Gsr, Gstm3, Gstp1, Gstt1, Nqo1, Prdx2, Rad50 (PMID 18544911)

Interactions in context:
- Triterpenes promotes the reaction [Piperonyl Butoxide results in increased expression of AKR7A3 mRNA] (PMID 18544911)
- Triterpenes inhibits the reaction [Streptozocin results in decreased expression of ATP2A2 mRNA] (PMID 19000375)
- Triterpenes inhibits the reaction [Streptozocin results in decreased expression of ATP2A2 protein] (PMID 19000375)
- Triterpenes promotes the reaction [Piperonyl Butoxide results in increased expression of CYP1A2 mRNA] (PMID 18544911)
- Triterpenes inhibits the reaction [Streptozocin results in increased expression of ECE1 mRNA] (PMID 19000375)
- Triterpenes inhibits the reaction [Streptozocin results in increased expression of EDN1 protein] (PMID 19000375)
- Triterpenes inhibits the reaction [Streptozocin results in decreased expression of FKBP1B mRNA] (PMID 19000375)
- Triterpenes inhibits the reaction [Streptozocin results in decreased expression of FKBP1B protein] (PMID 19000375)
- Triterpenes promotes the reaction [Piperonyl Butoxide results in increased expression of GADD45A mRNA] (PMID 18544911)
- Triterpenes promotes the reaction [Piperonyl Butoxide results in increased expression of GPX2 mRNA] (PMID 18544911)
- Triterpenes promotes the reaction [Piperonyl Butoxide results in increased expression of GSR mRNA] (PMID 18544911)
- Triterpenes promotes the reaction [Piperonyl Butoxide results in increased expression of GSTA5 mRNA] (PMID 18544911)
- Triterpenes promotes the reaction [Piperonyl Butoxide results in increased expression of GSTM1 mRNA] (PMID 18544911)
- Triterpenes promotes the reaction [Piperonyl Butoxide results in increased expression of ME1 mRNA] (PMID 18544911)
- Triterpenes inhibits the reaction [Streptozocin results in increased activity of NOS2 protein] (PMID 19000375)
- Triterpenes inhibits the reaction [Streptozocin results in increased expression of NOS2 mRNA] (PMID 19000375)
- Triterpenes promotes the reaction [Piperonyl Butoxide results in increased expression of NQO1 mRNA] (PMID 18544911)
- Triterpenes inhibits the reaction [Streptozocin results in decreased expression of PLN mRNA] (PMID 19000375)
- Triterpenes inhibits the reaction [Streptozocin results in decreased expression of PLN protein] (PMID 19000375)
- Triterpenes promotes the reaction [Piperonyl Butoxide results in increased expression of RAD50 mRNA] (PMID 18544911)
- Triterpenes inhibits the reaction [Streptozocin results in decreased expression of RYR2 mRNA] (PMID 19000375)
- Triterpenes promotes the reaction [Piperonyl Butoxide results in increased expression of UGT2B17 mRNA] (PMID 18544911)

Effects on cell and tissue processes:
- Triterpenes inhibits the reaction [Streptozocin results in increased negative regulation of glutathione peroxidase activity], in Myocardium (PMID 19000375)
- Triterpenes inhibits the reaction [Streptozocin results in increased negative regulation of superoxide dismutase activity], in Myocardium (PMID 19000375)
- Triterpenes inhibits the reaction [[Streptozocin affects nitric oxide metabolic process] which results in decreased abundance of Nitric Oxide], in Myocardium (PMID 19000375)
- Triterpenes affects response to gamma radiation, in Liver, Mitochondria (PMID 25824410)
